Type: peptide

Targets:
1. MC1 receptor [MC1R] (antagonist; pKd 7.7; human; PMID 9832440)
2. MC3 receptor [MC3R] (antagonist; pKd 8.3; human; PMID 9832440)
3. MC4 receptor [MC4R] (antagonist; pKd 9.5; human; PMID 9832440)
4. MC5 receptor [MC5R] (antagonist; pKd 8.5; human; PMID 9832440)

Ligand: HS024